Text mining of the figure suggests these Homo sapiens genes: FAS, TRADD, FADD, BAX, TRAF2, BID

Caption: Intrinsic and extrinsic apoptosis pathways in EC.This figure details two apoptotic pathways: the extrinsic pathway triggered by death ligands (FasL/TNF-α) activating caspase-8 via the DISC complex, and the intrinsic pathway initiated by cellular stress (eg, DNA damage) through Bcl-2 family proteins (pro-apoptotic Bax/Bak vs anti-apoptotic Bcl-2/Bcl-xL) regulating mitochondrial outer membrane permeabilization (MOMP), leading to cytochrome c release and caspase-9 activation. The pathways connect via caspase-8 cleavage of Bid to generate tBid. This mechanism explains apoptosis resistance due to Bcl-2 overexpression in EC and the therapeutic potential of BH3 mimetics (eg, ABT-199) in restoring apoptotic balance by inhibiting Bcl-2
Paper: Molecular Pharmacological Interventions for Endometrial Cancer: A Comprehensive Review. Wei Qin, et al. Drug Des Devel Ther. 2025;19(NA). PMC12399865, F2
Pathway figure: Intrinsic and extrinsic apoptosis pathways in EC
